Relations of Homo sapiens TEDC1 in Comparative Toxicogenomics Database, through Pathway Commons

TEDC1 is affected by FR900359 [PMID 37730182]; acrolein [PMID 32699268]; alpha-pinene [PMID 32699268]; atrazine [PMID 22378314]; benzo[a]pyrene [PMID 27901495, 32234424]; bisphenol A [PMID 33376534]; cadmium atom [PMID 35301059]; cisplatin [PMID 27594783]; copper(II) sulfate [PMID 19549813]; coumestrol [PMID 19167446]; cyclosporin A [PMID 27989131]; diazinon [PMID 22964155]; dioxygen [PMID 26516004]; glycidyl methacrylate [PMID 36641056]; iron dichloride [PMID 35984750]; obeticholic acid [PMID 27939613]; ozone [PMID 32699268]; sodium arsenite [PMID 29301061]; sunitinib [PMID 31533062]; temozolomide [PMID 31758290]; urethane [PMID 28818685]; valproic acid [PMID 29154799]; volatile organic compound [PMID 32699268].